MNXR161251: Phospholipid: diacylglycerol acyltransferase (16:1(9Z)/20:5(5Z,8Z,11Z,14Z,17Z)/22:6(4Z,7Z,10Z,13Z,16Z,19Z))

Reaction: 1,2-Diacyl-sn-glycerol(16:1(9Z)/20:5(5Z,8Z,11Z,14Z,17Z)) + Phosphatidylcholine(18:2(9Z,12Z)/22:6(4Z,7Z,10Z,13Z,16Z,19Z)) = 1-18:2(9Z,12Z)-2-lysophosphatidylcholine + Triacylglycerol (16:1(9Z)/20:5(5Z,8Z,11Z,14Z,17Z)/22:6(4Z,7Z,10Z,13Z,16Z,19Z))
Not balanced or not checked.
Compounds:
- 1,2-Diacyl-sn-glycerol(16:1(9Z)/20:5(5Z,8Z,11Z,14Z,17Z)) (MNXM1091529; biggM:12dgr1619Z205n3)
- Phosphatidylcholine(18:2(9Z,12Z)/22:6(4Z,7Z,10Z,13Z,16Z,19Z)) (MNXM1093791; biggM:pc182n6226n3)
- 1-18:2(9Z,12Z)-2-lysophosphatidylcholine (MNXM1091653; biggM:1agpc182)
- Triacylglycerol (16:1(9Z)/20:5(5Z,8Z,11Z,14Z,17Z)/22:6(4Z,7Z,10Z,13Z,16Z,19Z)) (MNXM1094211; biggM:tag1619Z205n3226n3)

The same reaction in each source database:
- BiGG PLDAGAT_HDE_EPA_DHA_PC_8_c (Phospholipid: diacylglycerol acyltransferase (16:1(9Z)/20:5(5Z,8Z,11Z,14Z,17Z)/22:6(4Z,7Z,10Z,13Z,16Z,19Z))): 1-18:2(9Z,12Z)-2-lysophosphatidylcholine + Triacylglycerol (16:1(9Z)/20:5(5Z,8Z,11Z,14Z,17Z)/22:6(4Z,7Z,10Z,13Z,16Z,19Z)) = 1,2-Diacyl-sn-glycerol(16:1(9Z)/20:5(5Z,8Z,11Z,14Z,17Z)) + Phosphatidylcholine(18:2(9Z,12Z)/22:6(4Z,7Z,10Z,13Z,16Z,19Z))
